A KEGG ortholog group

The ortholog described above: pigment-dispersing factor
KEGG ortholog K28239
Symbol: PDF

Genes in model organisms
Drosophila melanogaster (fruit fly): Pdf
